Molybdopterin biosynthesis in Mycobacterium sp. (strain KMS)

Class: Cofactor biosynthesis

Member: GTP 3',8-cyclase, gene moaA (Mkms_4564), UniProt A1ULP7, EC 4.1.99.22
  GTP + AH2 + S-adenosyl-L-methionine = (8S)-3',8-cyclo-7,8-dihydroguanosine 5'-triphosphate + 5'-deoxyadenosine + L-methionine + A + H(+) [RHEA:49576]
  Cofactors: [4Fe-4S] cluster
  Function: Catalyzes the cyclization of GTP to (8S)-3',8-cyclo-7,8-dihydroguanosine 5'-triphosphate.
  Evidence for the pathway: by sequence model
